CellML model: A kinetically defined Na+/H+ antiporter within a mathematical model of the rat proximal tubule

Publication: PMID 7658195

This CellML model..........................................
ABSTRACT: The luminal membrane antiporter of the proximal tubule has been represented using the kinetic formulation of E. Heinz (1978. Mechanics and Engergetics of Biological Transport. Springer-Verlag, Berlin) with the assumption of equilibrium binding and 1:1 stoichiometry. Competitive binding and transport of NH+4 is included within this model. Ion affinities and permeation velocities were selected in a least-squares fit to the kinetic parameters determined experimentally in renal membrane vesicles (Aronson, P.S., M.A. Suhm, and J. Nee. 1983. Journal of Biological Chemistry. 258:6767-6771). The modifier role of internal H+ to enhance transport beyond the expected kinetics (Aronson, P.S., J. Nee, and M. A. Suhm. 1982. Nature. 299:161-163) is represented as a velocity effect of H+ binding to a single site. This kinetic formulation of the Na+/H+ antiporter was incorporated within a model of the rat proximal tubule (Weinstein, A. M. 1994. American Journal of Physiology. 267:F237-F248) as a replacement for the representation by linear nonequilibrium thermodynamics (NET). The membrane density of the antiporter was selected to yield agreement with the rate of tubular Na+ reabsorption. Simulation of 0.5 cm of tubule predicts that the activity of the Na+/H+ antiporter is the most important force for active secretion of ammonia. Model calculations of metabolic acid-base disturbances are performed and comparison is made among antiporter representations (kinetic model, kinetic model without internal modifier, and NET formulation). It is found that the ability to sharply turn off Na+/H+ exchange in cellular alkalosis substantially eliminates the cell volume increase associated with high HCO3- conditions. In the tubule model, diminished Na+/H+ exchange in alkalosis blunts the axial decrease in luminal HCO3- and thus diminishes paracellular reabsorption of Cl-. In this way, the kinetics of the Na+/H+ antiporter could act to enhance distal delivery of Na+, Cl-, and HCO3- in acute metabolic alkalosis.
The original paper reference is cited below:
A kinetically defined Na+/H+ antiporter within a mathematical model of the rat proximal tubule, A.M. Weinstein, 1995, The Journal of General Physiology , 105, 617-641. PubMed ID: 7658195

Component Concentrations
  values: C_ext_Na = 140 mM, C_ext_H = 0.0495 mM, C_ext_NH4 = 0.2 mM, C_int_Na = 19.6 mM, C_int_H = 0.001 mM, C_int_NH4 = 0.23 mM
  d(C_ext_Na)/dtime = 10
Component NHE3-baso_Parameters
  values: XTxP0_NHE3-baso_Na = 0.0016 nmol per s per cm2, XTxP0_NHE3-baso_H = 0.00048 nmol per s per cm2, XTxP0_NHE3-baso_NH4 = 0.0016 nmol per s per cm2, K_NHE3-baso_Na = 30 mM, K_NHE3-baso_H = 7.2e-05 mM, K_NHE3-baso_NH4 = 27 mM
Component NHE3-baso
  alpha_ext_Na = C_ext_Na / K_NHE3-baso_Na
  beta_ext_H = C_ext_H / K_NHE3-baso_H
  gamma_ext_NH4 = C_ext_NH4 / K_NHE3-baso_NH4
  alpha_int_Na = C_int_Na / K_NHE3-baso_Na
  beta_int_H = C_int_H / K_NHE3-baso_H
  gamma_int_NH4 = C_int_NH4 / K_NHE3-baso_NH4
  XTxP_NHE3-baso_Na = XTxP0_NHE3-baso_Na * 2 * C_int_H / (C_int_H + 1e-06)
  XTxP_NHE3-baso_H = XTxP0_NHE3-baso_H * 2 * C_int_H / (C_int_H + 1e-06)
  XTxP_NHE3-baso_NH4 = XTxP0_NHE3-baso_NH4 * 2 * C_int_H / (C_int_H + 1e-06)
  sum_NHE3-baso = (1 + alpha_ext_Na + beta_ext_H + gamma_ext_NH4) * (XTxP_NHE3-baso_Na * alpha_int_Na + XTxP_NHE3-baso_H * beta_int_H + XTxP_NHE3-baso_NH4 * gamma_int_NH4) + (1 + alpha_int_Na + beta_int_H + gamma_int_NH4) * (XTxP_NHE3-baso_Na * alpha_ext_Na + XTxP_NHE3-baso_H * beta_ext_H + XTxP_NHE3-baso_NH4 * gamma_ext_NH4)
  J_NHE3-baso_Na = XTxP_NHE3-baso_Na * XTxP_NHE3-baso_H / sum_NHE3-baso * (alpha_ext_Na * beta_int_H - alpha_int_Na * beta_ext_H) + XTxP_NHE3-baso_Na * XTxP_NHE3-baso_NH4 / sum_NHE3-baso * (alpha_ext_Na * gamma_int_NH4 - alpha_int_Na * gamma_ext_NH4)
  J_NHE3-baso_H = XTxP_NHE3-baso_Na * XTxP_NHE3-baso_H / sum_NHE3-baso * (alpha_int_Na * beta_ext_H - alpha_ext_Na * beta_int_H) + XTxP_NHE3-baso_H * XTxP_NHE3-baso_NH4 / sum_NHE3-baso * (beta_ext_H * gamma_int_NH4 - beta_int_H * gamma_ext_NH4)
  J_NHE3-baso_NH4 = XTxP_NHE3-baso_Na * XTxP_NHE3-baso_NH4 / sum_NHE3-baso * (alpha_int_Na * gamma_ext_NH4 - alpha_ext_Na * gamma_int_NH4) + XTxP_NHE3-baso_H * XTxP_NHE3-baso_NH4 / sum_NHE3-baso * (gamma_ext_NH4 * beta_int_H - beta_ext_H * gamma_int_NH4)